TRNA modification in Neisseria gonorrhoeae (strain NCCP11945)

Class: tRNA modification

Member: tRNA-cytidine(32) 2-sulfurtransferase, gene ttcA (NGK_1382), UniProt B4RMM2, EC 2.8.1.-
  cytidine(32) in tRNA + S-sulfanyl-L-cysteinyl-[cysteine desulfurase] + AH2 + ATP => 2-thiocytidine(32) in tRNA + L-cysteinyl-[cysteine desulfurase] + A + AMP + diphosphate + H(+) [RHEA:57048]
  Cofactors: Mg(2+), [4Fe-4S] cluster
  Location: Cytoplasm
  Function: Catalyzes the ATP-dependent 2-thiolation of cytidine in position 32 of tRNA, to form 2-thiocytidine (s(2)C32). The sulfur atoms are provided by the cysteine/cysteine desulfurase (IscS) system.
  Evidence for the pathway: by sequence model
